Organism: Pseudomonas syringae pv. syringae (strain B728a)

Member: Anhydro-N-acetylmuramic acid kinase, gene anmK (Psyr_4567), UniProt Q4ZMM5, EC 2.7.1.170
  1,6-anhydro-N-acetyl-beta-muramate + ATP + H2O = N-acetyl-D-muramate 6-phosphate + ADP + H(+) [RHEA:24952]
  Evidence for the pathway: by sequence model

Pathway: 1,6-anhydro-N-acetylmuramate degradation (amino-sugar metabolism) in Pseudomonas syringae pv. syringae (strain B728a).
